TNNI3 interacting kinase
Class: enzyme
Family: HH498 subfamily
Genes: human TNNI3K; mouse Tnni3k; rat Tnni3k

Ligands:
Approved drug: sorafenib (inhibitor, binding, non-selective; pKd 6.6; human; PMID 18183025, 15711537)
GSK329 (inhibitor, inhibition; pIC50 8.0; human; PMID 34699203)
GSK329 (inhibitor, inhibition; pKi 7.9; mouse; PMID 34699203)
GSK329 (inhibitor, inhibition; pKi 9.3; human; PMID 34699203)